A KEGG ortholog group

## Functional classification
KEGG Orthology (KO) > Not Included in Pathway or Brite > Poorly characterized > Function unknown

This ortholog is uncharacterized protein.
KEGG ortholog K09775

## Genes in model organisms
Arabidopsis thaliana (thale cress): AT1G24350, AT1G67600
Bacillus subtilis subsp. subtilis 168: yuiD
Oryza sativa japonica (Japanese rice): 4325009, 4336218, 4339515, 4344570
Synechocystis sp. PCC 6803: slr1394

## Cross-references
COG: COG1963
